N-acetyl glycine cysteine amide
Mus musculus, Comparative Toxicogenomics Database, MeSH C510898

Interactions in context:
- N-acetyl glycine cysteine amide inhibits the reaction [Cisplatin results in increased phosphorylation of MAPK1 protein] (PMID 16386719)
- N-acetyl glycine cysteine amide inhibits the reaction [Hydrogen Peroxide results in increased phosphorylation of MAPK1 protein] (PMID 16386719)
- N-acetyl glycine cysteine amide inhibits the reaction [Cisplatin results in increased phosphorylation of MAPK3 protein] (PMID 16386719)
- N-acetyl glycine cysteine amide inhibits the reaction [Hydrogen Peroxide results in increased phosphorylation of MAPK3 protein] (PMID 16386719)

Effects on cell and tissue processes:
- N-acetyl glycine cysteine amide inhibits the reaction [APP protein results in increased positive regulation of apoptotic DNA fragmentation], in Neurons, Cells, Cultured (PMID 16386719)
- N-acetyl glycine cysteine amide inhibits the reaction [Cisplatin results in increased positive regulation of ERK1 and ERK2 cascade], in NIH 3T3 Cells (PMID 16386719)
- N-acetyl glycine cysteine amide inhibits the reaction [Hydrogen Peroxide results in increased positive regulation of ERK1 and ERK2 cascade], in NIH 3T3 Cells (PMID 16386719)
- N-acetyl glycine cysteine amide inhibits the reaction [APP protein results in increased positive regulation of neuron death], in Neurons, Cells, Cultured (PMID 16386719)
- N-acetyl glycine cysteine amide inhibits the reaction [Cisplatin results in increased positive regulation of p38MAPK cascade], in NIH 3T3 Cells (PMID 16386719)
- N-acetyl glycine cysteine amide inhibits the reaction [Hydrogen Peroxide results in increased positive regulation of p38MAPK cascade], in NIH 3T3 Cells (PMID 16386719)
